Organism: Mus musculus

Receptors in cell-cell communication lists:
- Adgrl1 (Adhesion G protein-coupled receptor L1): listed by ConnectomeDB2025; PMID 37944639
- Nrxn1 (Neurexin-1): listed by ConnectomeDB2025; PMID 32706374
- Rnf167 (E3 ubiquitin-protein ligase RNF167): listed by ConnectomeDB2025; inferred from the human pair; PMID 36178190

Ligand: Tafa2
Protein name: Chemokine-like protein TAFA-2